A mathematical model (Xenopus laevis)

Compartments: nuclear (size 1) NCIT:C13361

Species
- CDK1_active: initial 0; UniProt P35567 cdk1-a
- APC_active: initial 0; UniProt P70039 apc
- Plk1_active: initial 0; UniProt P70032 plk1

Reactions
1. R1 Cdk1 activation by cyclin synthesis: (nothing) => CDK1_active
   rate = compartment * Constant_flux__irreversible(a1)
   NCIT:C64382
2. R2 Cdk1 inactivation by APC_active: CDK1_active => (nothing)
   modifier: APC_active (raises the rate)
   rate = compartment * function_for_cdk1_inactivation(b1, APC_active, n1, k1, CDK1_active)
3. R3 APC activation by Cdk1_active: (nothing) => APC_active
   modifier: Plk1_active
   rate = compartment * function_for_APC_activation(a3, APC_active, Plk1_active, n3, k3)
   NCIT:C64382
4. R4 APC Inactivation: APC_active => (nothing)
   rate = compartment * b3 * APC_active
5. R5 Plk1 activation by: (nothing) => Plk1_active
   modifier: CDK1_active
   rate = compartment * function_for_APC_activation(a2, Plk1_active, CDK1_active, n2, k2)
   NCIT:C64382
6. R6 Plk1 inactivation: Plk1_active => (nothing)
   rate = compartment * b2 * Plk1_active

Functions
- Constant_flux__irreversible(v) = v
- function_for_APC_activation(a2, product, modifier, n2, k2) = a2 * (1 - product) * modifier^n2 / (k2^n2 + modifier^n2)
- function_for_cdk1_inactivation(b1, modifier, n1, k1, substrate) = b1 * substrate * modifier^n1 / (k1^n1 + modifier^n1)

Parameters
a1 = 0.1; a2 = 3; a3 = 3; b1 = 3; b2 = 1; b3 = 1; k1 = 0.5; k2 = 0.5; k3 = 0.5; n1 = 8; n2 = 8; n3 = 8

This is Ferrel2011 - Autonomous biochemical oscillator in regulation of CDK1, Plk1, and APC in Xenopus Laevis cell cycle (BioModels BIOMD0000000937).

Organism: Xenopus laevis
Publication: PMID 21414480
Annotated as: GO:0051726

Computational modeling and the theory of nonlinear dynamical systems allow one to not simply describe the events of the cell cycle, but also to understand why these events occur, just as the theory of gravitation allows one to understand why cannonballs fly in parabolic arcs. The simplest examples of the eukaryotic cell cycle operate like autonomous oscillators. Here, we present the basic theory of oscillatory biochemical circuits in the context of the Xenopus embryonic cell cycle. We examine Boolean models, delay differential equation models, and especially ordinary differential equation (ODE) models. For ODE models, we explore what it takes to get oscillations out of two simple types of circuits (negative feedback loops and coupled positive and negative feedback loops). Finally, we review the procedures of linear stability analysis, which allow one to determine whether a given ODE model and a particular set of kinetic parameters will produce oscillations.